Natural Phytochemicals Derived from Gymnosperms in the Prevention and Treatment of Cancers
Natural Phytochemicals Derived from Gymnosperms in the Prevention and Treatment of Cancers. Tayyebeh Ghaffari, et al. Int J Mol Sci. 2021 Jun;22(12):6636. PMC8234227, F6

Mechanism of action of stilbenoids. Stilbenoids induces apoptosis through the caspase activation pathway; they also suppress Bcl-2 expression and apoptosome production. Stilbenoids induce autophagy in cancer cells in an hsp-70 dependent mechanism. These compounds suppress the NF-κB signaling pathway that plays an important role in inflammation. They also activate the Nrf2 antioxidant defense system (adopted with modification from []).

Automatic matches of the figure's words to Homo sapiens gene names (unchecked): AIMP2, PIK3CA, PIK3CB, PIK3CD, PIK3CG, PIK3R3, PIK3R4, PIK3R5, PIK3R6, PIK3R1, PIK3R2, AKT1, AKT2, AKT3, GABPA, NFE2L2, CHUK, IKBKB, IKBKG, IKBKE, TBK1, NFKB1, HSPA1A, HSPA4, STRN4, RNF216, MAPK8, MAPK9, MAPK10, CRK, MAPK14, MAPK1, GRAP2, AHSA1, POLDIP2, MAPK11, MAPK12, MAPK13, EPHB2, MAPK3, BCL2, CASP3, CASP7, CASP1, CASP2, CASP4, CASP5, CASP6, CASP8, CASP9, CASP10, CASP12, CASP14
